Pathway figure: Amide-linked local anesthetics induce apoptosis through apoptotic pathways (the extrinsic death receptor pathway and the intrinsic mitochondrial pathway) and MAPK pathways in human non-small-cell lung cancer cells
Paper: Amide-linked local anesthetics induce apoptosis in human non-small cell lung cancer. Hong-Wei Wang, et al. J Thorac Dis. 2016 Oct;8(10):2748-2757. PMC5107467, Figure 7
Automatic matches of the figure's words to Homo sapiens gene names (unchecked): FADD, CCND1, BAX, XIAP
